Nifedipine Action Pathway
Source: PathBank, through Pathway Commons. Organism: Homo sapiens.
The pairs below are inferred automatically from reactions and complexes. Any citations are for those, not for the pair itself.

Binary relations derived from the pathway's reactions:
- Each of ABCC8, ABCC9, KCNA5, KCND3, KCNE1, KCNE2, KCNH2, KCNIP2, KCNJ11, KCNJ2, KCNJ3, KCNJ4, KCNJ5, KCNJ8, KCNK1, KCNQ1 catalyses a step that precedes the step catalysed by ATP1A1, ATP1A2, ATP1A3, ATP1A4, ATP1B1, ATP1B2, ATP1B3, FXYD2 [PMID 2430951, 2477373, 2559024, 2838329, 8798450, 8918259 and 64 more]; HCN4.
- Each of ALG10B, SNTA1, SNTB1, SNTB2 catalyses a step that precedes the step catalysed by ATP1A1, ATP1A2, ATP1A3, ATP1A4, ATP1B1, ATP1B2, ATP1B3, FXYD2, HCN4.
- Each of ATP1A1, ATP1A2, ATP1A3, ATP1A4, ATP1B1, ATP1B2, ATP1B3, FXYD2 catalyses a step that precedes the step catalysed by ABCC8, ABCC9, KCNA5, KCND3, KCNE1, KCNE2, KCNH2, KCNIP2, KCNJ11, KCNJ2, KCNJ3, KCNJ4, KCNJ5, KCNJ8, KCNK1, KCNQ1 [PMID 2430951, 2477373, 2559024, 2838329, 8798450, 8918259 and 64 more]; ALG10B, SNTA1, SNTB1, SNTB2; DLG1, SCN5A, SCNN1A, SCNN1B, SCNN1D, SCNN1G [PMID 1309946, 1325650, 2430951, 2477373, 2559024, 2838329 and 51 more]; SLC8A1 [PMID 1374913, 2430951, 2477373, 2559024, 2838329, 8021246 and 12 more].
- Each of CACNA1C, CACNA2D2, CACNB1, TRPV5 catalyses a step that precedes the step catalysed by RYR2; SLC8A1 [PMID 1309948, 1374913, 2457808, 2844759, 5961668, 6218823 and 54 more].
- Each of CACNA1G, CACNA1H catalyses a step that precedes the step catalysed by RYR2, SLC8A1.
- Each of DLG1, SCN5A, SCNN1A, SCNN1B, SCNN1D, SCNN1G catalyses a step that precedes the step catalysed by ATP1A1, ATP1A2, ATP1A3, ATP1A4, ATP1B1, ATP1B2, ATP1B3, FXYD2 [PMID 1309946, 1325650, 2430951, 2477373, 2559024, 2838329 and 51 more]; HCN4.
- HCN4 catalyses a step that precedes the step catalysed by ABCC8, ALG10B, DLG1, KCNA5, KCND3, KCNE1, KCNE2, KCNH2, KCNIP2, KCNJ2, KCNJ3, KCNJ4, KCNJ5, KCNJ8, KCNK1, KCNQ1, SCN5A, SCNN1A, SCNN1B, SCNN1D, SCNN1G, SLC8A1, SNTA1, SNTB1, SNTB2; ABCC9, KCNJ11 [PMID 9023774, 9230439, 9452476, 9831708, 10025409, 10219239 and 55 more].
- SLC8A1 catalyses a step that precedes the step catalysed by ATP1A1, ATP1A2, ATP1A3, ATP1A4, ATP1B1, ATP1B2, ATP1B3, FXYD2 [PMID 1374913, 2430951, 2477373, 2559024, 2838329, 8021246 and 12 more]; CACNA1C, CACNA2D2, CACNB1, TRPV5 [PMID 1309948, 1374913, 2457808, 2844759, 5961668, 6218823 and 54 more]; CACNA1G, CACNA1H, HCN4.
- Each of ABCC8, ABCC9, KCNA5, KCND3, KCNE1, KCNE2, KCNH2, KCNIP2, KCNJ11, KCNJ2, KCNJ3, KCNJ4, KCNJ5, KCNJ8, KCNK1, KCNQ1 controls transport of the chemical potassium(1+) [PMID 9023774, 9230439, 9452476, 9831708, 10025409, 10219239 and 51 more].
- Each of ALG10B, DLG1 controls transport of the chemical potassium(1+).
- Each of ATP1A1, ATP1A2, ATP1A3, ATP1A4, ATP1B1, ATP1B2, ATP1B3 controls transport of the chemical sodium(1+) [PMID 2430951, 2477373, 2559024, 2838329, 8798450, 8918259 and 7 more]; potassium(1+) [PMID 2430951, 2477373, 2559024, 2838329, 8798450, 8833915 and 10 more].
- Each of CACNA1C, CACNA2D2 controls transport of the chemical calcium(2+) [PMID 1309948, 2457808, 2844759, 5961668, 6218823, 7641683 and 63 more].
- Each of CACNA1G, CACNA1H controls transport of the chemical calcium(2+).
- Each of CACNB1, TRPV5 controls transport of the chemical calcium(2+) [PMID 1309948, 2457808, 2844759, 5961668, 6218823, 8107964 and 49 more].
- FXYD2 controls transport of the chemical potassium(1+), sodium(1+) [PMID 2430951, 2477373, 2559024, 2838329, 8798450, 8918259 and 7 more].
- HCN4 controls transport of the chemical sodium(1+); potassium(1+) [PMID 9023774, 9230439, 9452476, 9831708, 10025409, 10219239 and 51 more].
- RYR2 controls transport of the chemical calcium(2+) [PMID 2298749, 2321095, 2536303, 7588753, 8809036, 9395096 and 10 more].
- Each of SCN5A, SCNN1A, SCNN1B, SCNN1D, SCNN1G controls transport of the chemical sodium(1+) [PMID 1309946, 1325650, 7720699, 8626462, 8987816, 9037075 and 38 more].
- SLC8A1 controls transport of the chemical calcium(2+), sodium(1+) [PMID 1374913, 8021246, 12406570, 20298697, 26421717].
- Each of SNTA1, SNTB1, SNTB2 controls transport of the chemical sodium(1+).
- Found in complexes with one another: ATP1A1, ATP1A2, ATP1A3, ATP1A4, ATP1B1, ATP1B2, ATP1B3, FXYD2 [PMID 14681455, 18075585, 19542013, 21228272, 25772291, 35803952 and 1 more].
- Found in complexes with one another: ABCC8, ABCC9, KCNJ11, KCNJ8 [PMID 9182806, 9382894, 9488482, 9831708, 10194514, 14681455 and 6 more].
- Found in complexes with one another: SCN5A, SNTA1, SNTB1, SNTB2 [PMID 14681455, 19899002, 29068540].
- Found in complexes with one another: ALG10B, KCNE2, KCNH2 [PMID 10219239, 14681455].
- Found in complexes with one another: CACNA1C, CACNA2D2, CACNB1.
- Found in complexes with one another: CACNA1G, CACNA1H.
- Found in complexes with one another: DLG1, KCNA5.
- Found in complexes with one another: KCND3, KCNIP2.
- Found in complexes with one another: KCNE1, KCNQ1 [PMID 12623297, 14681455, 20974964, 25037568].
- Found in complexes with one another: KCNJ2, KCNJ4.
- Found in complexes with one another: KCNJ3, KCNJ5 [PMID 9478984, 9765280, 14681455].
- Found in complexes with one another: TPM1, TPM2.

Genes (45): ABCC8, ABCC9, ALG10B, ATP1A1, ATP1A2, ATP1A3, ATP1A4, ATP1B1, ATP1B2, ATP1B3, CACNA1C, CACNA1G, CACNA1H, CACNA2D2, CACNB1, DLG1, FXYD2, HCN4, KCNA5, KCND3, KCNE1, KCNE2, KCNH2, KCNIP2, KCNJ11, KCNJ2, KCNJ3, KCNJ4, KCNJ5, KCNJ8, KCNK1, KCNQ1, RYR2, SCN5A, SCNN1A, SCNN1B, SCNN1D, SCNN1G, SLC8A1, SNTA1, SNTB1, SNTB2, TPM1, TPM2, TRPV5
Small molecules (3): calcium(2+); potassium(1+); sodium(1+)